Mechlorethamine
Rattus norvegicus, Comparative Toxicogenomics Database, MeSH D008466

Mechlorethamine results in increased expression of mRNA:
- Mir106b, Mir125a, Mir125b1, Mir127, Mir136, Mir140, Mir141, Mir142, Mir145, Mir148b, Mir152, Mir15a, Mir15b, Mir16-2, Mir17, Mir181a2, Mir181b1, Mir181c, Mir181d, Mir182, Mir183, Mir186, Mir195, Mir19a, Mir19b1, Mir200a, Mir200c, Mir203, Mir205, Mir20a, Mir20b, Mir21, Mir221, Mir222, Mir23b, Mir26a1, Mir27a, Mir27b, Mir291a, Mir29a, Mir30a, Mir30b, Mir30c1, Mir30d, Mir30e, Mir320a, Mir322, Mir325, Mir327, Mir34c, Mir351, Mir374b, Mir381, Mir384, Mir410, Mir429, Mir449a, Mir495, Mir497, Mir673, Mir743b, Mir878, Mir9-1, Mir93, Mir98, Mirlet7b, Mirlet7c-1, Mirlet7i, Snora36c (PMID 33971176)
- Apcs, Apoe, Ccl2, Ccl5, Ccn2, Ccr2, Ccr5, Cx3cl1, Cx3cr1, Il10, Il12a, Mmp10, Mmp9, Nos2, Ptgs2, Tnf (PMID 26273949)
- Agtr1a, Il12b (PMID 28184907)
- Il6 (PMID 38513841)

Mechlorethamine results in increased expression of protein:
- Ccr2, Cd163, Cd68, Cx3cr1, Itgam, Mrc1 (PMID 26273949)
- Ccn2, Mmp9, Nos2, Ptgs2 (PMID 20883710)
- Hdac2, Hmox1, Pcna, Sod2 (PMID 28184907)
- Arg1, Tgfb1 (PMID 38513841)
- Ep300 (PMID 33971176)
- Tnf (PMID 26243812)

Mechlorethamine results in increased expression of:
- Hmox1, Pcna, Sod2 (PMID 22981630)

Mechlorethamine results in increased expression of protein modified form:
- H2ax (PMID 33971176)

Mechlorethamine results in decreased expression of mRNA:
- Mir146b (PMID 33971176)

Interactions in context:
- Valproic Acid promotes the reaction [Mechlorethamine results in increased expression of AGTR1A mRNA] (PMID 28184907)
- Valproic Acid promotes the reaction [Mechlorethamine results in increased expression of APOE mRNA] (PMID 28184907)
- Valproic Acid inhibits the reaction [Mechlorethamine results in increased expression of CCR2 mRNA] (PMID 28184907)
- Valproic Acid inhibits the reaction [Mechlorethamine results in increased expression of CX3CR1 mRNA] (PMID 28184907)
- GSTA3 protein results in decreased susceptibility to Mechlorethamine (PMID 8044793, 8860835)
- Valproic Acid inhibits the reaction [Mechlorethamine results in increased expression of HDAC2 protein] (PMID 28184907)
- Acetylcysteine inhibits the reaction [Mechlorethamine results in increased expression of HMOX1 protein] (PMID 38513841)
- Valproic Acid inhibits the reaction [Mechlorethamine results in increased expression of HMOX1 protein] (PMID 28184907)
- Valproic Acid promotes the reaction [Mechlorethamine results in increased expression of IL10 mRNA] (PMID 28184907)
- Valproic Acid inhibits the reaction [Mechlorethamine results in increased expression of IL12B mRNA] (PMID 28184907)
- Acetylcysteine inhibits the reaction [Mechlorethamine results in increased expression of IL6 mRNA] (PMID 38513841)
- Valproic Acid inhibits the reaction [Mechlorethamine results in increased expression of MMP9 mRNA] (PMID 28184907)
- Acetylcysteine inhibits the reaction [Mechlorethamine results in increased expression of NOS2 mRNA] (PMID 38513841)
- Acetylcysteine inhibits the reaction [Mechlorethamine results in increased expression of NOS2 protein] (PMID 38513841)
- Valproic Acid inhibits the reaction [Mechlorethamine results in increased expression of NOS2 mRNA] (PMID 28184907)
- Valproic Acid inhibits the reaction [Mechlorethamine results in increased expression of PCNA protein] (PMID 28184907)
- Acetylcysteine inhibits the reaction [Mechlorethamine results in increased expression of PTGS2 mRNA] (PMID 38513841)
- Acetylcysteine inhibits the reaction [Mechlorethamine results in increased expression of PTGS2 protein] (PMID 38513841)
- Valproic Acid inhibits the reaction [Mechlorethamine results in increased expression of PTGS2 mRNA] (PMID 28184907)
- Valproic Acid inhibits the reaction [Mechlorethamine results in increased expression of SOD2 protein] (PMID 28184907)
- Acetylcysteine inhibits the reaction [Mechlorethamine results in increased expression of TNF protein] (PMID 38513841)
- [NADP co-treated with Mechlorethamine] promotes the reaction [TXNRD1 protein binds to TXNRD1 protein] (PMID 24274902)
- [NADP co-treated with Mechlorethamine] results in decreased activity of and results in increased alkylation of TXNRD1 protein (PMID 24274902)

Effects on cell and tissue processes:
- Mechlorethamine results in increased cell population proliferation, in Lung (PMID 26273949)
- Acetylcysteine inhibits the reaction [Mechlorethamine results in decreased cellular respiration], in Lung (PMID 38513841)
- Mechlorethamine results in decreased cellular respiration, in Lung (PMID 38513841)
- Acetylcysteine inhibits the reaction [Mechlorethamine results in increased detection of oxidative stress], in Lung (PMID 38513841)
- Mechlorethamine inhibits the reaction [Mechlorethamine results in increased detection of oxidative stress], in Lung (PMID 22981630)
- Mechlorethamine results in increased detection of oxidative stress, in Lung (PMID 22981630, 38513841)
- Mechlorethamine results in increased histone deacetylase activity, in Lung, Macrophages (PMID 28184907)
- Mechlorethamine results in increased histone H3-K36 dimethylation, in Lung, Macrophages, Alveolar (PMID 33971176)
- Mechlorethamine results in increased histone H3-K36 dimethylation, in Lung, Epithelial Cells (PMID 33971176)
- Mechlorethamine results in increased histone H3-K4 monomethylation, in Lung, Macrophages, Alveolar (PMID 33971176)
- Mechlorethamine results in increased histone H3-K4 monomethylation, in Lung, Epithelial Cells (PMID 33971176)
- Mechlorethamine results in increased histone H3-K4 trimethylation, in Lung, Macrophages, Alveolar (PMID 33971176)
- Mechlorethamine results in increased histone H3-K4 trimethylation, in Lung, Epithelial Cells (PMID 33971176)
- Mechlorethamine results in increased histone H3-K9 acetylation, in Lung, Macrophages, Alveolar (PMID 33971176)
- Mechlorethamine results in increased histone H3-K9 acetylation, in Lung, Epithelial Cells (PMID 33971176)
- Mechlorethamine results in increased histone H3-K9 trimethylation, in Lung, Macrophages, Alveolar (PMID 33971176)
- Acetylcysteine inhibits the reaction [Mechlorethamine results in increased leukocyte migration involved in inflammatory response], in Pulmonary Alveoli (PMID 38513841)
- Mechlorethamine results in increased leukocyte migration involved in inflammatory response, in Pulmonary Alveoli (PMID 38513841)
- Acetylcysteine inhibits the reaction [Mechlorethamine results in increased macrophage activation], in Lung (PMID 38513841)
- Acetylcysteine inhibits the reaction [[Mechlorethamine results in increased macrophage activation] which results in increased expression of IL6 mRNA], in Lung (PMID 38513841)
- Acetylcysteine inhibits the reaction [[Mechlorethamine results in increased macrophage activation] which results in increased expression of NOS2 mRNA], in Lung (PMID 38513841)
- Acetylcysteine inhibits the reaction [[Mechlorethamine results in increased macrophage activation] which results in increased expression of PTGS2 mRNA], in Lung (PMID 38513841)
- Mechlorethamine results in increased macrophage activation, in Lung (PMID 22981630, 28184907, 38513841)
- [Mechlorethamine results in increased macrophage activation] which results in increased expression of IL6 mRNA, in Lung (PMID 38513841)
- [Mechlorethamine results in increased macrophage activation] which results in increased expression of NOS2 mRNA, in Lung (PMID 38513841)
- [Mechlorethamine results in increased macrophage activation] which results in increased expression of PTGS2 mRNA, in Lung (PMID 38513841)
- Valproic Acid inhibits the reaction [Mechlorethamine results in increased macrophage activation], in Lung (PMID 28184907)
- Mechlorethamine results in increased macrophage chemotaxis, in Lung (PMID 26273949)
- Mechlorethamine results in increased positive regulation of histone deacetylase activity, in Lung, Macrophages, Alveolar (PMID 33971176)
- Mechlorethamine results in increased positive regulation of histone H3-K9 acetylation, in Lung, Macrophages (PMID 28184907)
- Valproic Acid promotes the reaction [Mechlorethamine results in increased positive regulation of histone H3-K9 acetylation], in Lung, Macrophages (PMID 28184907)
- [[Mechlorethamine affects regulation of lipid metabolic process] results in increased secretion of [Phospholipids co-treated with Cholesterol]] which results in increased positive regulation of macrophage derived foam cell differentiation, in Lung, Macrophages, Alveolar (PMID 31428777)
- Mechlorethamine results in increased positive regulation of macrophage derived foam cell differentiation, in Lung, Macrophages, Alveolar (PMID 31428777)
- Mechlorethamine results in increased positive regulation of macrophage differentiation, in Lung, Macrophages (PMID 28184907)
- Valproic Acid inhibits the reaction [Mechlorethamine results in increased positive regulation of macrophage differentiation], in Lung, Macrophages (PMID 28184907)
- Mechlorethamine affects regulation of lipid metabolic process, in Lung (PMID 31428777)
- [Mechlorethamine affects regulation of lipid metabolic process] results in increased secretion of [Phospholipids co-treated with Cholesterol], in Lung (PMID 31428777)
- [[Mechlorethamine affects regulation of lipid metabolic process] results in increased secretion of [Phospholipids co-treated with Cholesterol]] which results in increased expression of CD163 mRNA, in Lung, Macrophages, Alveolar (PMID 31428777)
- [[Mechlorethamine affects regulation of lipid metabolic process] results in increased secretion of [Phospholipids co-treated with Cholesterol]] which results in increased expression of CX3CR1 mRNA, in Lung, Macrophages, Alveolar (PMID 31428777)
- [[Mechlorethamine affects regulation of lipid metabolic process] results in increased secretion of [Phospholipids co-treated with Cholesterol]] which results in increased expression of IL10 mRNA, in Lung, Macrophages, Alveolar (PMID 31428777)
- [[Mechlorethamine affects regulation of lipid metabolic process] results in increased secretion of [Phospholipids co-treated with Cholesterol]] which results in increased expression of NOS2 mRNA, in Lung, Macrophages, Alveolar (PMID 31428777)
- [[Mechlorethamine affects regulation of lipid metabolic process] results in increased secretion of [Phospholipids co-treated with Cholesterol]] which results in increased expression of PTGS2 mRNA, in Lung, Macrophages, Alveolar (PMID 31428777)
